Organism: Mus musculus
Source: miRTarBase
Content: experimentally tested microRNA to target interactions; genes are those of the organism named

Weak evidence from HITS-CLIP, PMID 21258322 (2):
- Lrrc4c (leucine rich repeat containing 4C)
- Clns1a (chloride channel, nucleotide-sensitive, 1A)

Weak evidence from HITS-CLIP, PMID 23142080 (1):
Unc5b

Weak evidence from HITS-CLIP, PMID 23597149 (7):
- Mup10 (major urinary protein 10)
- Mup11 (major urinary protein 11)
- Mup12 (major urinary protein 12)
- Mup14 (major urinary protein 14)
- Mup15 (major urinary protein 15)
- Mup17 (major urinary protein 17)
- Mup19 (major urinary protein 19)

Weak evidence from HITS-CLIP, PMID 25083871 (1):
Rmi2

microRNA: mmu-miR-151-3p
